Data on one enzyme class from the literature (BRENDA)
Natural substrates and products in Methanothermus fervidus: ATP + 2,3-diphospho-D-glycerate -> ADP + phosphate + cyclic 2,3-bisphosphoglycerate [Lehmacher 1990]; ADP + phosphate + cyclic 2,3-bisphosphoglycerate <=> ATP + 2,3-diphospho-D-glycerate [Matussek 1998]; ATP + 2,3-diphospho-D-glycerate <=> ADP + phosphate + cyclic 2,3-bisphosphoglycerate (the enzyme shows a clear preference for the synthetic reaction) [Matussek 1998]
Cofactors in Methanothermus fervidus: ATP [Lehmacher 1990, Matussek 1998]
Metals and ions in Methanothermus fervidus: K+ (the maximally (2.4fold) activating KC1 concentration is 0.5 M) [Lehmacher 1990]; Mg2+ (required for activity) [Lehmacher 1990]; K+ (875 mM used in assay conditions) [Matussek 1998]
Inhibitors (-) in Methanothermus fervidus: EDTA (the enzyme is almost completely inhibited by 5 mM EDTA) [Lehmacher 1990]
KM in Methanothermus fervidus: 1.3 mM for ATP (at pH 7.0 and 75°C) [Lehmacher 1990]; 5.5 mM for 2,3-diphospho-D-glycerate (at pH 7.0 and 75°C) [Lehmacher 1990]; 3 mM for ATP (native enzyme, at pH 7.0 and 83°C) [Matussek 1998]; 3 mM for ATP (recombinant enzyme, at pH 7.0 and 83°C) [Matussek 1998]; 4.1 mM for ADP (recombinant enzyme, at pH 7.0 and 83°C) [Matussek 1998]; 4.7 mM for ADP (native enzyme, at pH 7.0 and 83°C) [Matussek 1998]; 5.8 mM for 2,3-diphospho-D-glycerate (native enzyme, at pH 7.0 and 83°C) [Matussek 1998]; 5.9 mM for 2,3-diphospho-D-glycerate (recombinant enzyme, at pH 7.0 and 83°C) [Matussek 1998]; 41.2 mM for cyclic 2,3-bisphosphoglycerate (native enzyme, at pH 7.0 and 83°C) [Matussek 1998]; 44.9 mM for cyclic 2,3-bisphosphoglycerate (recombinant enzyme, at pH 7.0 and 83°C) [Matussek 1998]
kcat in Methanothermus fervidus: 13 s-1 for ATP (at pH 7.0 and 75°C) [Lehmacher 1990]; 13 s-1 for 2,3-diphospho-D-glycerate (at pH 7.0 and 75°C) [Lehmacher 1990]
Specific activity in Methanothermus fervidus: 0.02 µmol/min/mg (crude extract, at pH 7.0 and 75°C) [Lehmacher 1990]; 20.6 µmol/min/mg (after 1030fold purification, at pH 7.0 and 75°C) [Lehmacher 1990]; 0.02 µmol/min/mg (native enzyme from crude extract, at pH 7.0 and 83°C) [Matussek 1998]; 0.15 µmol/min/mg (recombinant enzyme from crude extract, at pH 7.0 and 83°C) [Matussek 1998]; 15.6 µmol/min/mg (recombinant enzyme after 104fold purification, at pH 7.0 and 83°C) [Matussek 1998]; 29 µmol/min/mg (native enzyme after 1430fold purification, at pH 7.0 and 83°C) [Matussek 1998]
Function in Methanothermus fervidus: metabolism (key enzyme of cyclic 2,3-diphosphoglycerate metabolism) [Matussek 1998]
Subunits in Methanothermus fervidus: homotetramer (4 * 38000, SDS-PAGE) [Lehmacher 1990]; homodimer (2 * 50657, calculated from amino acid sequence) [Matussek 1998]; homodimer (2 * 57000-59000, SDS-PAGE) [Matussek 1998]
Molecular weight in Methanothermus fervidus: 145000 Da (gel filtration) [Lehmacher 1990]; 112000 Da (gel filtration) [Matussek 1998]
pH range in Methanothermus fervidus: 5-7.5 (the enzyme is active between pH 5.0 and 7.5) [Lehmacher 1990]
Temperature optimum in Methanothermus fervidus: 75-80 °C [Lehmacher 1990]
Cloning in Methanothermus fervidus: expressed in Escherichia coli XL1 Blue cells [Matussek 1998]
Purification in Methanothermus fervidus: Q-Sepharose column chromatography, hydroxyapatite column chromatography, ATP-agarose column chromatography, and 2,3-diphospho-D-glycerate-agarose column chromatography [Lehmacher 1990]; phenyl-Sepharose column chromatography, hydroxyapatite column chromatography and Reactive Green 19 agarose column chromatography [Matussek 1998]
Natural substrates and products in Methanothermus fervidus DSM 2088: ATP + 2,3-diphospho-D-glycerate -> ADP + phosphate + cyclic 2,3-bisphosphoglycerate [Lehmacher 1990]; ADP + phosphate + cyclic 2,3-bisphosphoglycerate <=> ATP + 2,3-diphospho-D-glycerate [Matussek 1998]; ATP + 2,3-diphospho-D-glycerate <=> ADP + phosphate + cyclic 2,3-bisphosphoglycerate (the enzyme shows a clear preference for the synthetic reaction) [Matussek 1998]
Natural substrates and products in Methanopyrus kandleri: ATP + 2,3-diphospho-D-glycerate <=> ADP + phosphate + cyclic 2,3-bisphosphoglycerate [Shima 1998]
Cofactors in Methanopyrus kandleri: ATP [Shima 1998]

Enzyme: EC 6.5.1.9: cyclic 2,3-diphosphoglycerate synthase.
MetaCyc pathways: cyclic 2,3-bisphosphoglycerate biosynthesis
Protein in Methanothermus fervidus: studied in [Lehmacher 1990]; cpgS (O93732) [Matussek 1998]
Names used in Methanothermus fervidus: cDPGs [Lehmacher 1990, Matussek 1998]; cyclic 2,3-diphosphoglycerate synthetase [Lehmacher 1990, Matussek 1998]; cpgS [Matussek 1998]
Protein in Methanothermus fervidus DSM 2088: studied in [Lehmacher 1990]; cpgS (O93732) [Matussek 1998]
Protein in Methanopyrus kandleri: studied in [Shima 1998]
Names used in Methanopyrus kandleri: cDPG synthase [Shima 1998]; cyclic diphosphoglycerate synthase [Shima 1998]

References:
[Lehmacher 1990] Lehmacher, A.; Vogt, A.B.; Hensel, R. Biosynthesis of cyclic 2,3-diphosphoglycerate. Isolation and characterization of 2-phosphoglycerate kinase and cyclic 2,3-diphosphoglycerate synthetase from Methanothermus fervidus (1990), FEBS Lett., 272, 94-98 .
[Shima 1998] Shima, S.; Herault, D.; Berkessel, A.; Thauer, R. Activation and thermostabilization effects of cyclic 2,3-diphosphoglycerate on enzymes from the hyperthermophilic Methanopyrus kandleri (1998), Arch. Microbiol., 170, 469-472 .
[Matussek 1998] Matussek, K.; Moritz, P.; Brunner, N.; Eckerskorn, C.; Hensel, R. Cloning, sequencing, and expression of the gene encoding cyclic 2,3-diphosphoglycerate synthetase, the key enzyme of cyclic 2,3-diphosphoglycerate metabolism in Methanothermus fervidus (1998), J. Bacteriol., 180, 5997-6004 .